EC 3.4.11.1: leucyl aminopeptidase (BRENDA) (part 9 of 19)
Reaction: release of an N-terminal amino acid, Xaa-/-Yaa-, in which Xaa is preferably Leu, but may be other amino acids including Pro although not Arg or Lys, and Yaa may be Pro. Amino acid amides and methyl esters are also readily hydrolysed, but rates on arylamides are exceedingly low

IC50 (continued):
- 0.0083 mM for methyl N2-[4-amino-3-(L-norleucylamino)benzoyl]-L-lysinate (pH and temperature not specified in the publication); Homo sapiens [Papakyriakou 2015]
- 0.0089 mM for benzyl N-[3-amino-4-(L-leucylamino)benzoyl]-L-tryptophanate (pH and temperature not specified in the publication); Homo sapiens [Papakyriakou 2015]
- 0.0094 mM for methyl N-(3-amino-4-[[(2S)-2-amino-4-phenylbutanoyl]amino]benzoyl)-L-tyrosinate (pH and temperature not specified in the publication); Homo sapiens [Papakyriakou 2015]
- 0.0094 mM for N-(3-amino-4-[[(2S)-2-amino-4-(4-hydroxyphenyl)butanoyl]amino]benzoyl)-L-tryptophan (pH and temperature not specified in the publication); Homo sapiens [Papakyriakou 2015]
- 0.0096 mM for methyl N-[4-amino-3-(L-arginylamino)benzoyl]-D-tyrosinate (pH and temperature not specified in the publication); Homo sapiens [Papakyriakou 2015]
- 0.0098 mM for benzyl N-[4-amino-3-(L-tyrosylamino)benzoyl]-L-tryptophanate (pH and temperature not specified in the publication); Homo sapiens [Papakyriakou 2015]
- 0.0098 mM for methyl 4-amino-3-(L-norleucylamino)benzoate (pH and temperature not specified in the publication); Homo sapiens [Papakyriakou 2015]
- 0.0107 mM for methyl N2-[4-amino-3-(L-norleucylamino)benzoyl]-D-argininate (pH and temperature not specified in the publication); Homo sapiens [Papakyriakou 2015]
- 0.011 mM for benzyl N-(3-amino-4-[[(2S)-2-amino-4-phenylbutanoyl]amino]benzoyl)-L-tryptophanate (pH and temperature not specified in the publication); Homo sapiens [Papakyriakou 2015]
- 0.011 mM for methyl N2-(3-amino-4-[[(2S)-2-amino-4-phenylbutanoyl]amino]benzoyl)-L-argininate (pH and temperature not specified in the publication); Homo sapiens [Papakyriakou 2015]
- 0.011 mM for methyl N2-[3-amino-4-(L-arginylamino)benzoyl]-L-lysinate (pH and temperature not specified in the publication); Homo sapiens [Papakyriakou 2015]
- 0.012 mM for methyl N2-(3-amino-4-[[(2S)-2-amino-4-phenylbutanoyl]amino]benzoyl)-L-argininate (pH and temperature not specified in the publication); Homo sapiens [Papakyriakou 2015]
- 0.012 mM for N-[4-amino-3-(L-tyrosylamino)benzoyl]-L-tryptophan (pH and temperature not specified in the publication); Homo sapiens [Papakyriakou 2015]
- 0.013 mM for benzyl N-(3-amino-4-[[(2S)-2-amino-4-phenylbutanoyl]amino]benzoyl)-L-tryptophanate (pH and temperature not specified in the publication); Homo sapiens [Papakyriakou 2015]
- 0.013 mM for methyl N2-[4-amino-3-([(2S)-2-amino-4-[4-(benzyloxy)phenyl]butanoyl]amino)benzoyl]-L-lysinate (pH and temperature not specified in the publication); Homo sapiens [Papakyriakou 2015]
- 0.01487 mM for bestatin (pH and temperature not specified in the publication); Plasmodium vivax [Rout 2016]
- 0.0149 mM for bestatin (inhibitory activity against recombinant enzyme); Plasmodium falciparum [Stack 2007]
- 0.015 mM for methyl N-[3-amino-4-(L-tyrosylamino)benzoyl]-L-tyrosinate (pH and temperature not specified in the publication); Homo sapiens [Papakyriakou 2015]
- 0.016 mM for methyl N-[3-amino-4-(L-tyrosylamino)benzoyl]-L-tyrosinate (pH and temperature not specified in the publication); Homo sapiens [Papakyriakou 2015]
- 0.016 mM for methyl N-[3-amino-4-[(O-benzyl-L-tyrosyl)amino]benzoyl]-L-tyrosinate (pH and temperature not specified in the publication); Homo sapiens [Papakyriakou 2015]
- 0.017 mM for methyl N2-[4-amino-3-(L-arginylamino)benzoyl]-L-lysinate (pH and temperature not specified in the publication); Homo sapiens [Papakyriakou 2015]
- 0.018 mM for methyl N2-[4-amino-3-(L-norleucylamino)benzoyl]-L-lysinate (pH and temperature not specified in the publication); Homo sapiens [Papakyriakou 2015]
- 0.019 mM for N-[3-amino-4-(L-tyrosylamino)benzoyl]-L-tryptophan (pH and temperature not specified in the publication); Homo sapiens [Papakyriakou 2015]
- 0.02 mM for benzyl N-[3-amino-4-[(O-benzyl-L-tyrosyl)amino]benzoyl]-L-tryptophanate (pH and temperature not specified in the publication); Homo sapiens [Papakyriakou 2015]
- 0.02 mM for purpurin (pH 7.4, 37°C); Danio rerio [Park 2014]
- 0.0205 mM for bestatin methyl ester (inhibitory activity against recombinant enzyme); Plasmodium falciparum [Stack 2007]
- 0.021 mM for benzyl N-[3-amino-4-(L-leucylamino)benzoyl]-L-tryptophanate (pH and temperature not specified in the publication); Homo sapiens [Papakyriakou 2015]
- 0.0239 mM for benzyl N-(4-amino-3-[[(2S)-2-amino-4-phenylbutanoyl]amino]benzoyl)-L-tryptophanate (pH and temperature not specified in the publication); Homo sapiens [Papakyriakou 2015]
- 0.0249 mM for methyl N2-(4-amino-3-[[(2S)-2-amino-4-phenylbutanoyl]amino]benzoyl)-L-lysinate (pH and temperature not specified in the publication); Homo sapiens [Papakyriakou 2015]
- 0.025 mM for bestatin (pH 8.0, 31°C, versus substrate N-(6-methoxypyridin-3-yl)-(S)-2-amino-4-methylpentanamide); Sus scrofa [Huang 2009]
- 0.025 mM for bestatin (substrate L-leucine-4-nitroanilide, pH not specified in the publication, temperature not specified in the publication); Sus scrofa [Yoon 2011]
- 0.03 mM for methyl N2-[3-amino-4-(L-norleucylamino)benzoyl]-L-lysinate (pH and temperature not specified in the publication); Homo sapiens [Papakyriakou 2015]
- 0.033 mM for methyl N-[4-amino-3-(L-tyrosylamino)benzoyl]-L-tyrosinate (pH and temperature not specified in the publication); Homo sapiens [Papakyriakou 2015]
- 0.035 mM for methyl N2-(3,4-diaminobenzoyl)-L-argininate (pH and temperature not specified in the publication); Homo sapiens [Papakyriakou 2015]
- 0.038 mM for N-(4-amino-3-[[(2R)-2-amino-4-(4-hydroxyphenyl)butanoyl]amino]benzoyl)-L-tryptophan (pH and temperature not specified in the publication); Homo sapiens [Papakyriakou 2015]
- 0.038 mM for N-[3-amino-4-(L-norleucylamino)benzoyl]-L-valine (pH and temperature not specified in the publication); Homo sapiens [Papakyriakou 2015]
- 0.039 mM for methyl N-[4-amino-3-(L-tyrosylamino)benzoyl]-L-threoninate (pH and temperature not specified in the publication); Homo sapiens [Papakyriakou 2015]
- 0.04 mM for benzyl N-[4-amino-3-(L-tyrosylamino)benzoyl]-L-tryptophanate (pH and temperature not specified in the publication); Homo sapiens [Papakyriakou 2015]
- 0.042 mM for methyl N2-[4-amino-3-(L-arginylamino)benzoyl]-L-lysinate (pH and temperature not specified in the publication); Homo sapiens [Papakyriakou 2015]
- 0.05 mM for benzyl N-[4-amino-3-(L-tyrosylamino)benzoyl]-L-valinate (pH and temperature not specified in the publication); Homo sapiens [Papakyriakou 2015]
- 0.052 mM for methyl N2-[4-amino-3-(L-leucylamino)benzoyl]-L-lysinate (pH and temperature not specified in the publication); Homo sapiens [Papakyriakou 2015]
- 0.058 mM for methyl 3-amino-4-(L-tyrosylamino)benzoate (pH and temperature not specified in the publication); Homo sapiens [Papakyriakou 2015]
- 0.058 mM for methyl 3-amino-4-[[(2S)-2-amino-4-phenylbutanoyl]amino]benzoate (pH and temperature not specified in the publication); Homo sapiens [Papakyriakou 2015]
- 0.07 mM for benzyl N-[3-amino-4-([(2S)-2-amino-4-[4-(benzyloxy)phenyl]butanoyl]amino)benzoyl]-L-tryptophanate (pH and temperature not specified in the publication); Homo sapiens [Papakyriakou 2015]
- 0.1 mM for 4-amino-3-(L-arginylamino)benzoic acid (pH and temperature not specified in the publication); Homo sapiens [Papakyriakou 2015]
- 0.1 mM for 4-amino-3-(L-tyrosylamino)benzoic acid (pH and temperature not specified in the publication); Homo sapiens [Papakyriakou 2015]
- 0.1 mM for benzyl N-(3-amino-4-[[(2S)-2-amino-4-phenylbutanoyl]amino]benzoyl)-L-valinate (pH and temperature not specified in the publication); Homo sapiens [Papakyriakou 2015]
- 0.1 mM for benzyl N-[3-amino-4-(L-norleucylamino)benzoyl]-L-valinate (pH and temperature not specified in the publication); Homo sapiens [Papakyriakou 2015]
- 0.1 mM for benzyl N-[4-amino-3-(D-norleucylamino)benzoyl]-L-valinate (pH and temperature not specified in the publication); Homo sapiens [Papakyriakou 2015]
- 0.1 mM for benzyl N-[4-amino-3-[(O-benzyl-L-tyrosyl)amino]benzoyl]-L-tryptophanate (pH and temperature not specified in the publication); Homo sapiens [Papakyriakou 2015]
- 0.1 mM for methyl 3-amino-4-(L-leucylamino)benzoate (pH and temperature not specified in the publication); Homo sapiens [Papakyriakou 2015]
- 0.1 mM for methyl 3-amino-4-[[(2S)-2-amino-4-phenylbutanoyl]amino]benzoate (pH and temperature not specified in the publication); Homo sapiens [Papakyriakou 2015]
- 0.1 mM for methyl 4-amino-3-(L-norleucylamino)benzoate (pH and temperature not specified in the publication); Homo sapiens [Papakyriakou 2015]
- 0.1 mM for methyl 4-amino-3-(L-tyrosylamino)benzoate (pH and temperature not specified in the publication); Homo sapiens [Papakyriakou 2015]
- 0.1 mM for methyl 4-amino-3-[[(2S)-2-amino-4-(4-hydroxyphenyl)butanoyl]amino]benzoate (pH and temperature not specified in the publication); Homo sapiens [Papakyriakou 2015]
- 0.1 mM for methyl N-(3,4-diaminobenzoyl)-L-tyrosinate (pH and temperature not specified in the publication); Homo sapiens [Papakyriakou 2015]
- 0.1 mM for methyl N-(4-amino-3-[[(2S)-2-amino-4-phenylbutanoyl]amino]benzoyl)-L-tyrosinate (pH and temperature not specified in the publication); Homo sapiens [Papakyriakou 2015]
- 0.1 mM for methyl N-[3-amino-4-(L-norleucylamino)benzoyl]-L-tyrosinate (pH and temperature not specified in the publication); Homo sapiens [Papakyriakou 2015]
- 0.1 mM for methyl N-[4-amino-3-(D-norleucylamino)benzoyl]-D-tyrosinate (pH and temperature not specified in the publication); Homo sapiens [Papakyriakou 2015]
- 0.1 mM for methyl N-[4-amino-3-(L-tyrosylamino)benzoyl]-L-threoninate (pH and temperature not specified in the publication); Homo sapiens [Papakyriakou 2015]
- 0.1 mM for methyl N2-(3,4-diaminobenzoyl)-L-lysinate (pH and temperature not specified in the publication); Homo sapiens [Papakyriakou 2015]
- 0.1 mM for methyl N2-(4-amino-3-[[(2S)-2-amino-4-(4-hydroxyphenyl)butanoyl]amino]benzoyl)-L-lysinate (pH and temperature not specified in the publication); Homo sapiens [Papakyriakou 2015]
- 0.1 mM for methyl N2-[3-amino-4-(L-tyrosylamino)benzoyl]-L-lysinate (pH and temperature not specified in the publication); Homo sapiens [Papakyriakou 2015]
- 0.1 mM for methyl N2-[4-amino-3-([(2S)-2-amino-4-[4-(benzyloxy)phenyl]butanoyl]amino)benzoyl]-L-lysinate (pH and temperature not specified in the publication); Homo sapiens [Papakyriakou 2015]
- 0.1 mM for N-(3,4-diaminobenzoyl)-L-tryptophan (pH and temperature not specified in the publication); Homo sapiens [Papakyriakou 2015]
- 0.1 mM for N-(3-amino-4-[[(2S)-2-amino-4-phenylbutanoyl]amino]benzoyl)-L-valine (pH and temperature not specified in the publication); Homo sapiens [Papakyriakou 2015]
- 0.1 mM for N-(4-amino-3-[[(2R)-2-amino-4-(4-hydroxyphenyl)butanoyl]amino]benzoyl)-L-tryptophan (pH and temperature not specified in the publication); Homo sapiens [Papakyriakou 2015]
- 0.1 mM for N-[4-amino-3-(D-norleucylamino)benzoyl]-L-valine (pH and temperature not specified in the publication); Homo sapiens [Papakyriakou 2015]
- 0.1 mM for N-[4-amino-3-(L-tyrosylamino)benzoyl]-L-tryptophan (pH and temperature not specified in the publication); Homo sapiens [Papakyriakou 2015]
- 0.1 mM for N-[4-amino-3-(L-tyrosylamino)benzoyl]-L-valine (pH and temperature not specified in the publication); Homo sapiens [Papakyriakou 2015]
- 0.11 mM for methyl N-[4-amino-3-(L-tyrosylamino)benzoyl]-L-tyrosinate (pH and temperature not specified in the publication); Homo sapiens [Papakyriakou 2015]
- 0.12 mM for 3-amino-2-tetralone; Bos taurus [Albrecht 2006]
- 0.18 mM for 1,10-phenanthroline; Morimus funereus [Bozic 2008]
- 0.47 mM for cysteine; Morimus funereus [Bozic 2008]
- 1 mM for 2-amino-1,4-dihydro-2-isoquinolin-3-one; Bos taurus [Albrecht 2006]

KM:
- Michaelis-Menten kinetics; Pseudoalteromonas telluritireducens [Zhang 2018a]
- dynamics of ACTH-(6-9)-PGP peptide hydrolysis with leucine aminopeptidase and carboxypeptidase Y and reaction kinetics, overview; Rattus norvegicus [Shevchenko 2016]
- kinetics; Aquifex aeolicus, Sus scrofa [Khan 2000, Straeter 2004a]
- metal ion binding kinetics to the recombinant enzyme, metal ion occupying site 1 can influence enzyme substrate kinetics, overview; Plasmodium falciparum [Maric 2009]
- 0.00155 mM for L-leucyl-7-amido-4-methylcoumarin (in 25 mM sodium phosphate buffer (pH 7.0) containing 1 mM dithiothreitol and 0.02% NaN3, at 37°C); Pagrus major [Wu 2008]
- 0.0038 mM for L-methionyl-7-amido-4-methylcoumarin (pH 8.0, 37°C, recombinant enzyme); Acanthamoeba castellanii [Lee 2015]
- 0.00792 mM for Phe-4-methylcoumaryl-7-amide; Plasmodium falciparum [Stack 2007]
- 0.0084 mM for L-arginine-4-methylcoumaryl-7-amide (pH 7.0, 37°C); Eisenia fetida [Chen 2011]
- 0.00887 mM for 4-[(E)-2-[4-cyano-5-(dicyanomethylidene)-2,2-dimethyl-2,5-dihydrofuran-3-yl]ethenyl]phenyl L-leucinate (pH 7.4, 25°C); Sus scrofa [Yoon 2011]
- 0.00925 mM for L-leucyl-4-nitroanilide (pH 9.0, 37°C); Solanum tuberosum [Vujcic 2010]
- 0.01 mM for L-phenylalanine-4-methylcoumarin-7-amide (pH 8.0, 37°C, recombinant GST-tagged enzyme); Toxoplasma gondii [Jia 2010]
- 0.01 mM for leucine-7-amido-4-methylcoumarin; Gallus gallus [Ichishima 1989]
- 0.012 mM for L-Leu-7-amido-4-methylcoumarin (native enzyme, pH 7.5, 37°C); Trypanosoma cruzi [Cadavid-Restrepo 2011]
- 0.01212 mM for Leu-4-methylcoumaryl-7-amide; Plasmodium falciparum [Stack 2007]
- 0.0135 mM for L-leucyl-7-amido-4-methylcoumarin (pH 8.0, 37°C, recombinant enzyme); Acanthamoeba castellanii [Lee 2015]
- 0.015 mM for L-leucine-4-methylcoumaryl-7-amide (pH 7.0, 37°C); Eisenia fetida [Chen 2011]
- 0.0182 mM for L-Leu-7-amido-4-methylcoumarin (pH 7.5, 37°, Vmax: 10.7 microM/min); Clonorchis sinensis [Deng 2012]
- 0.019 mM for L-valine-4-methylcoumaryl-7-amide (pH 7.0, 37°C); Eisenia fetida [Chen 2011]
- 0.025 mM for L-proline-4-methylcoumaryl-7-amide (pH 7.0, 37°C); Eisenia fetida [Chen 2011]
- 0.035 mM for L-Leu-4-nitroanilide (pH 8, 20°C); Clonorchis sinensis [Kang 2012]
- 0.036 mM for L-Leu-4-nitroanilide (pH 8, 20°C); Clonorchis sinensis [Kang 2012]
- 0.0414 mM for L-arginyl-7-amido-4-methylcoumarin (pH 8.0, 37°C, recombinant enzyme); Acanthamoeba castellanii [Lee 2015]
- 0.043 mM for L-Cys-7-amido-4-methylcoumarin (pH 8.0, 37°C, recombinant His-tagged enzyme); Leishmania amazonensis [Morty 2002]
- 0.044 mM for L-Cys-7-amido-4-methylcoumarin (pH 8.0, 37°C, recombinant His-tagged enzyme); Leishmania major [Morty 2002]
- 0.04456 mM for L-Leu 7-amido-4-methylcoumarin (pH 7.2, 28°C, recombinant enzyme); Pseudoalteromonas telluritireducens [Zhang 2018a]
- 0.05 mM for L-proline-4-methylcoumaryl-7-amide (pH 8.0, 37°C, recombinant GST-tagged enzyme); Babesia gibsoni [Jia 2009]
- 0.0529 mM for Ala-4-methylcoumaryl-7-amide; Plasmodium falciparum [Stack 2007]
- 0.053 mM for L-Met-4-nitroanilide (pH 8, 20°C); Clonorchis sinensis [Kang 2012]
- 0.054 mM for L-alanine-4-methylcoumaryl-7-amide (pH 7.0, 37°C); Eisenia fetida [Chen 2011]
- 0.054 mM for L-Ile-7-amido-4-methylcoumarin (pH 8.0, 37°C, recombinant His-tagged enzyme); Leishmania major [Morty 2002]
- 0.055 mM for L-tyrosine-4-methylcoumaryl-7-amide (pH 7.0, 37°C); Eisenia fetida [Chen 2011]
- 0.0597 mM for L-Met-4-nitroanilide (pH 8, 20°C); Clonorchis sinensis [Kang 2012]
- 0.06 mM for L-Ile-7-amido-4-methylcoumarin (pH 8.0, 37°C, recombinant His-tagged enzyme); Leishmania amazonensis [Morty 2002]
- 0.06 mM for Leu-Phe (Zn2+-Zn2+-enzyme form); Sus scrofa [Straeter 2004a]
- 0.062 mM for L-Cys-7-amido-4-methylcoumarin (pH 8.0, 37°C, recombinant His-tagged enzyme); Leishmania donovani [Morty 2002]
- 0.065 mM for N-(6-methoxy-2-methylpyridin-3-yl),(S)-2-amino-4-methylpentanamide (pH not specified in the publication, temperature not specified in the publication); Sus scrofa [Yoon 2011]
- 0.065 mM for N-(6-methoxypyridin-3-yl)-(S)-2-amino-4-methylpentanamide (pH 8.0, 31°C); Sus scrofa [Huang 2009]
- 0.072 mM for L-Trp-7-amido-4-methylcoumarin (pH 8.0, 37°C, recombinant His-tagged enzyme); Leishmania amazonensis [Morty 2002]
- 0.077 mM for L-Ile-7-amido-4-methylcoumarin (pH 8.0, 37°C, recombinant His-tagged enzyme); Leishmania donovani [Morty 2002]
- 0.083 mM for L-methionyl-4-nitroanilide (pH 9.0, 37°C); Solanum tuberosum [Vujcic 2010]
- 0.084 mM for L-leucyl-2-naphthylamide (pH 7.0, temperature not specified in the publication); Telchin licus licus [Valencia 2014]
- 0.0842 mM for L-Phe-4-nitroanilide (pH 8, 20°C); Clonorchis sinensis [Kang 2012]
- 0.091 mM for L-Phe-4-nitroanilide (pH 8, 20°C); Clonorchis sinensis [Kang 2012]
- 0.094 mM for L-Lys-4-nitroanilide (pH 8, 20°C); Clonorchis sinensis [Kang 2012]
- 0.095 mM for L-alanine-4-methylcoumaryl-7-amide (pH 8.0, 37°C, recombinant GST-tagged enzyme); Babesia gibsoni [Jia 2009]
- 0.099 mM for L-Lysyl-4-nitroanilide (pH 9.0, 37°C); Solanum tuberosum [Vujcic 2010]
- 0.102 mM for L-leucine-4-methylcoumaryl-7-amide (pH 8.0, 37°C, recombinant GST-tagged enzyme); Babesia gibsoni [Jia 2009]
- 0.102 mM for L-leucine-4-methylcoumaryl-7-amide (pH 8.5, 37°C); Cryptosporidium parvum [Kang 2011]
- 0.103 mM for L-Lys-4-nitroanilide (pH 8, 20°C); Clonorchis sinensis [Kang 2012]
- 0.104 mM for L-Trp-7-amido-4-methylcoumarin (pH 8.0, 37°C, recombinant His-tagged enzyme); Leishmania donovani [Morty 2002]
- 0.105 mM for L-Met-7-amido-4-methylcoumarin (pH 8.0, 37°C, recombinant His-tagged enzyme); Leishmania amazonensis [Morty 2002]
- 0.107 mM for L-leucine-4-methylcoumarin-7-amide (pH 8.0, 37°C, recombinant GST-tagged enzyme); Toxoplasma gondii [Jia 2010]
- 0.108 mM for L-phenylalanine-4-methylcoumaryl-7-amide (pH 8.0, 37°C, recombinant GST-tagged enzyme); Babesia gibsoni [Jia 2009]
- 0.109 mM for L-leucine-4-methylcoumaryl-7-amide (pH 8.0, 37°C, native enzyme); Babesia gibsoni [Jia 2009]
- 0.1092 mM for L-methionine-4-methylcoumaryl-7-amide (pH 8.5, 37°C); Cryptosporidium parvum [Kang 2011]
- 0.118 mM for L-Trp-7-amido-4-methylcoumarin (pH 8.0, 37°C, recombinant His-tagged enzyme); Leishmania major [Morty 2002]
- 0.12 mM for L-methionine-4-methyl-coumaryl-7-amide; Haemaphysalis longicornis [Hatta 2006]
- 0.124 mM for L-proline-4-methylcoumarin-7-amide (pH 8.0, 37°C, recombinant GST-tagged enzyme); Toxoplasma gondii [Jia 2010]
- 0.137 mM for L-Met-7-amido-4-methylcoumarin (pH 8.0, 37°C, recombinant His-tagged enzyme); Leishmania donovani [Morty 2002]
- 0.14 mM for L-Leu-phenylazophenylamide; Bos taurus [Hanson 1976]
- 0.14 mM for L-leucine-4-nitroanilide; Lingulodinium polyedra [Sankievicz 1999]
- 0.154 mM for L-Met-7-amido-4-methylcoumarin (pH 8.0, 37°C, recombinant His-tagged enzyme); Leishmania major [Morty 2002]
- 0.167 mM for L-Leu-7-amido-4-methylcoumarin (pH 8.0, 37°C, recombinant His-tagged enzyme); Leishmania major [Morty 2002]
- 0.169 mM for L-alanine-4-methylcoumarin-7-amide (pH 8.0, 37°C, recombinant GST-tagged enzyme); Toxoplasma gondii [Jia 2010]
- 0.17 mM for Leu-p-nitroanilide (pH 7.0, 37°C); Hippoglossus hippoglossus [Kvale 2007]
- 0.17 mM for Met-4-nitroanilide (pH 7.5, 30°C); Morimus funereus [Bozic 2008]
- 0.185 mM for L-Ala-4-nitroanilide (pH 8, 20°C); Clonorchis sinensis [Kang 2012]
- 0.1859 mM for L-Leu-7-amido-4-methylcoumarin (recombinant enzyme, pH 7.5, 37°C); Trypanosoma cruzi [Cadavid-Restrepo 2011]
- 0.189 mM for L-arginine-4-methylcoumaryl-7-amide (pH 8.0, 37°C, recombinant GST-tagged enzyme); Babesia gibsoni [Jia 2009]
- 0.189 mM for L-Leu-7-amido-4-methylcoumarin (pH 8.0, 37°C, recombinant His-tagged enzyme); Leishmania amazonensis [Morty 2002]
- 0.19 mM for L-arginine-4-methylcoumaryl-7-amide; Haemaphysalis longicornis [Hatta 2006]
- 0.19 mM for L-leucine-4-methylcoumaryl-7-amide; Haemaphysalis longicornis [Hatta 2006]
- 0.194 mM for Pro-4-nitroanilide (pH 7.0, 37°C); Cannabis sativa [Arima 2000]
- 0.198 mM for L-Thr-4-nitroanilide (pH 8, 20°C); Clonorchis sinensis [Kang 2012]
- 0.202 mM for L-Ala-4-nitroanilide (pH 8, 20°C); Clonorchis sinensis [Kang 2012]
- 0.204 mM for L-Thr-4-nitroanilide (pH 8, 20°C); Clonorchis sinensis [Kang 2012]
- 0.216 mM for L-Pro-4-nitroanilide (pH 8, 20°C); Clonorchis sinensis [Kang 2012]
- 0.22 mM for Leu-4-nitroanilide (pH 7.5, 30°C); Morimus funereus [Bozic 2008]
- 0.22 mM for Leu-p-nitroanilide (pH 7.0, 37°C); Gadus morhua [Kvale 2007]
- 0.229 mM for L-Leu-7-amido-4-methylcoumarin (pH 8.0, 37°C, recombinant His-tagged enzyme); Leishmania donovani [Morty 2002]
- 0.23 mM for Leu-p-nitroanilide (wild type enzyme, in 20 mM Tris-HCl buffer (pH 8.0) containing 1 mM NiCl2); Geobacillus kaustophilus [Chi 2008]
- 0.2349 mM for Pro-4-methylcoumaryl-7-amide; Plasmodium falciparum [Stack 2007]
- 0.239 mM for L-Pro-4-nitroanilide (pH 8, 20°C); Clonorchis sinensis [Kang 2012]
- 0.2396 mM for L-alanine-4-methylcoumaryl-7-amide (pH 8.5, 37°C); Cryptosporidium parvum [Kang 2011]
- 0.244 mM for L-leucine-4-nitroanilide (pH 8.5, 50°C); Aspergillus oryzae [Matsushita-Morita 2011]
- 0.245 mM for L-phenylalanine-4-methylcoumaryl-7-amide (pH 8.5, 37°C); Cryptosporidium parvum [Kang 2011]
- 0.248 mM for Leu-4-nitroanilide (pH 7.0, 37°C); Cannabis sativa [Arima 2000]
- 0.25 mM for L-Leu-2-naphthylamide; Bos taurus [Hanson 1976]
- 0.25 mM for L-Leu-2-naphthylamide (similar value); Vibrio proteolyticus [Prescott 1976]
- 0.261 mM for L-Ile-4-nitroanilide (pH 8, 20°C); Clonorchis sinensis [Kang 2012]
- 0.3 mM for Asp-Phe (pH 8.5, 37°C, wild-type enzyme); Salmonella enterica [Mathew 2000]
- 0.3 mM for Asp-Tyr (pH 8.5, 37°C, wild-type enzyme); Salmonella enterica [Mathew 2000]
- 0.3 mM for L-phenylalanine-4-methyl-coumaryl-7-amide; Haemaphysalis longicornis [Hatta 2006]
- 0.35 mM for L-leucine-4-methylcoumaryl-7-amide (pH 8.0, 37°C, recombinant enzyme in presence of Zn2+ and Mg2+, best ion combination at metal binding sites 1 and 2); Plasmodium falciparum [Maric 2009]
- 0.36 mM for L-alanyl-4-nitroanilide (pH 9.0, 37°C); Solanum tuberosum [Vujcic 2010]
- 0.3641 mM for L-lysine-4-methylcoumaryl-7-amide (pH 8.5, 37°C); Cryptosporidium parvum [Kang 2011]
- 0.372 mM for L-Val-4-nitroanilide (pH 8, 20°C); Clonorchis sinensis [Kang 2012]
- 0.39 mM for glycine-4-methylcoumaryl-7-amide (pH 7.0, 37°C); Eisenia fetida [Chen 2011]
- 0.392 mM for L-Ala-7-amido-4-methylcoumarin (pH 8.0, 37°C, recombinant His-tagged enzyme); Leishmania major [Morty 2002]
- 0.4 mM for Asp-Leu (pH 8.5, 37°C, wild-type enzyme); Salmonella enterica [Mathew 2000]
- 0.408 mM for L-Ala-7-amido-4-methylcoumarin (pH 8.0, 37°C, recombinant His-tagged enzyme); Leishmania donovani [Morty 2002]
- 0.42 mM for Cys-Gly (pH 6.9, 25°C); Bos taurus [Cappiello 2004]
- 0.426 mM for L-arginine-4-methylcoumarin-7-amide (pH 8.0, 37°C, recombinant GST-tagged enzyme); Toxoplasma gondii [Jia 2010]
- 0.442 mM for L-Ala-7-amido-4-methylcoumarin (pH 8.0, 37°C, recombinant His-tagged enzyme); Leishmania amazonensis [Morty 2002]
- 0.5 mM for Asp-Leu-Gly (pH 8.5, 37°C, wild-type enzyme); Salmonella enterica [Mathew 2000]
- 0.5 mM for L-Leu-4-nitroanilide; Arabidopsis thaliana [Walling 2004]
- 0.5 mM for L-leucine-p-naphthylamide; Solanum lycopersicum [Gu 1999]
- 0.51 mM for L-Leu-L-Val; Sus scrofa [Delange 1971]
- 0.51 mM for L-Leu-L-Val (similar value); Vibrio proteolyticus [Prescott 1976]
- 0.52 mM for Leu-p-nitroanilide (mutant enzyme N345Q, in 20 mM Tris-HCl buffer (pH 8.0) containing 1 mM NiCl2); Geobacillus kaustophilus [Chi 2008]
- 0.57 mM for Cys-Gly (pH 7.4, 25°C); Bos taurus [Cappiello 2004]
- 0.59 mM for Cys-Gly (pH 8.3, 25°C); Bos taurus [Cappiello 2004]
- 0.59 mM for Lys-4-nitroanilide (pH 7.5, 30°C); Morimus funereus [Bozic 2008]
- 0.6 mM for Asp-His (pH 8.5, 37°C, wild-type enzyme); Salmonella enterica [Mathew 2000]
- 0.782 mM for L-phenylalanine-4-nitroanilide (pH 8.5, 50°C); Aspergillus oryzae [Matsushita-Morita 2011]
- 0.79 mM for L-Arg-7-amido-4-methylcoumarin (pH 9, 37°C); Staphylococcus aureus [Carroll 2013]
- 0.81 mM for L-lysine-4-methylcoumaryl-7-amide; Haemaphysalis longicornis [Hatta 2006]
- 0.82 mM for hArg-7-amido-4-methylcoumarin (pH 9, 37°C); Staphylococcus aureus [Carroll 2013]
- 0.9 mM for Glu-Leu (pH 8.5, 37°C, wild-type enzyme); Salmonella enterica [Mathew 2000]
- 0.96 mM for Ala-4-nitroanilide (pH 7.5, 30°C); Morimus funereus [Bozic 2008]
- 0.97 mM for Leu-4-nitroanilide (pH 8.5, 50°C, recombinant enzyme); Bacillus subtilis [Xi 2015]
- 0.97 mM for Leu-p-nitroanilide (mutant enzyme N345L, in 20 mM Tris-HCl buffer (pH 8.0) containing 1 mM NiCl2); Geobacillus kaustophilus [Chi 2008]
- 1 mM for Gly-Phe (Zn2+-Zn2+-enzyme form); Sus scrofa [Straeter 2004a]
- 1 mM for Leu-Tyr (pH 8.5, 37°C, wild-type enzyme); Salmonella enterica [Mathew 2000]
- 1.1 mM for L-Leu-4-nitroanilide; Bos taurus [Hanson 1976]
- 1.16 mM for L-alanine-4-methylcoumaryl-7-amide; Haemaphysalis longicornis [Hatta 2006]
- 1.2 mM for L-Leu-4-nitroanilide (pH 7.5, 50°C, enzyme activated by heating at 70°C); Desulfurococcus amylolyticus [Slutskaya 2012]
- 1.25 mM for leucine-7-amido-4-methylcoumarin; Homo sapiens [Lauffart 1988]
- 1.28 mM for Leu-4-nitroanilide; Homo sapiens [Hattori 2000]
- 1.3 mM for L-Met-Gly (pH 8.3, 25°C); Bos taurus [Cappiello 2004]
- 1.33 mM for Phg-7-amido-4-methylcoumarin (pH 9, 37°C); Staphylococcus aureus [Carroll 2013]
- 1.38 mM for L-Leu-7-amido-4-methylcoumarin (pH 9, 37°C); Staphylococcus aureus [Carroll 2013]
- 1.4 mM for Arg-Leu (His-tagged recombinant enzyme, 37°C); Solanum lycopersicum [Gu 2000]
- 1.5 mM for Leu-Gly (37°C); Sus scrofa [Gu 2000]
- 1.5 mM for Leu-Gly (pH 8.3, 25°C); Bos taurus [Cappiello 2004]
- 1.5 mM for Met-Gly (pH 7.4, 25°C); Bos taurus [Cappiello 2004]
- 1.56 mM for L-Leu-benzyl ester; Sus scrofa [Delange 1971]
- 1.6 mM for Leu-Gly; Phaseolus vulgaris [Mikkonen 1992]
- 1.8 mM for Asp-Gln (pH 8.5, 37°C, wild-type enzyme); Salmonella enterica [Mathew 2000]
- 1.8 mM for L-Leu-4-nitroanilide (pH 7.5, 50°C); Desulfurococcus amylolyticus [Slutskaya 2012]
- 1.8 mM for L-Leu-Gly (wild-type, pH 9.2, 37°C); Solanum lycopersicum [Gu 2002]
- 1.9 mM for Leu-Gly-Gly (His-tagged recombinant enzyme, 37°C); Solanum lycopersicum [Gu 2000]
- 11.2 mM for Gly-Gly (His-tagged recombinant enzyme, 37°C); Solanum lycopersicum [Gu 2000]
- 12.7 mM for L-Leu-4-nitroanilide (pH 7.5, 80°C); Thermotoga maritima [Ratnayake 2003]
- 13.1 mM for L-Pro-4-nitroanilide (pH 7.5, 80°C); Thermotoga maritima [Ratnayake 2003]
- 14.2 mM for L-leucylamide (native enzyme, pH 8.0, 25°C); Sus scrofa [Laslo 2009]
- 17 mM for leucinamide; Acinetobacter calcoaceticus [Ludewig 1987]
- 17 mM for leucinamide (similar value); Bos taurus [Hanson 1976]

References:
[Delange 1971] Delange, R.J.; Smith, E.L. Leucine aminopeptidase and other N-terminal exopeptidases (1971), The Enzymes, 2nd Ed. (Boyer, P. D. , Lardy, H. , Myrbäck, K. , eds. ), 3, 81-118.
[Prescott 1976] Prescott, J.M.; Wilkes, S.H. Aeromonas aminopeptidase (1976), Methods Enzymol., 45, 530-543.
[Ichishima 1989] Ichishima, E.; Yamagata, Y.; Chiba, H.; Sawaguchi, K.; Tanaka, T. Soluble and bound forms of aminopeptidase in hen's egg yolk (1989), Agric. Biol. Chem., 53, 1867-1872.
[Ludewig 1987] Ludewig, M.; Fricke, B.; Aurich, H. Leucine aminopeptidase in intracytoplasmic membranes of Acinetobacter calcoaceticus (1987), J. Basic Microbiol., 27, 557-563.
[Lauffart 1988] Lauffart, B.; McDermott, J.; Gibson, A.; Mantle, D. Purification and characterization of leucine aminopeptidase from human cerebral cortex (1988), Biochem. Soc. Trans., 16, 850-851.
[Hanson 1976] Hanson, H.; Frohne, M. Crystalline leucine aminopeptidase from lens (1976), Methods Enzymol., 45, 504-521.
[Mikkonen 1992] Mikkonen, A. Purification and characterization of leucine aminopeptidase from kidney bean cotyledons (1992), Physiol. Plant., 84, 393-398.
[Gu 1999] Gu, Y.Q.; Holzer, F.M.; Walling, L. Overexpression, purification and biochemical characterization of the wound-induced leucine aminopeptidase of tomato (1999), Eur. J. Biochem., 263, 726-735.
[Sankievicz 1999] Sankievicz, D.; Colepicolo, P. A new member of the leucyl aminopeptidase family purified and identified from a marine unicellular algae (1999), Biochem. Biophys. Res. Commun., 262, 557-561.
[Mathew 2000] Mathew, Z.; Knox, T.M.; Miller, C.G. Salmonella enterica serovar Typhimurium peptidase B is a leucyl aminopeptidase with specificity for acidic amino acids (2000), J. Bacteriol., 182, 3383-3393.
[Cappiello 2004] Cappiello, M.; Lazzarotti, A.; Buono, F.; Scaloni, A.; D'ambrosio, C.; Amodeo, P.; Mendez, B.L.; Pelosi, P.; Del Corso, A.; Mura, U. New role for leucyl aminopeptidase in glutathione turnover (2004), Biochem. J., 378, 35-44.
[Khan 2000] Khan, A.R.; Nirasawa, S.; Kaneko, S.; Shimonishi, T.; Hyashi, K. Characterization of a solvent resistant and thermostable aminopeptidase from the hyperthermophilic bacterium, Aquifex aeolicus (2000), Enzyme Microb. Technol., 27, 83-88.
[Gu 2000] Gu, Y.Q.; Walling, L.L. Specificity of the wound-induced leucine aminopeptidase (LAP-A) of tomato. Activity on dipeptide and tripeptide substrates (2000), Eur. J. Biochem., 267, 1178-1187.
[Gu 2002] Gu, Y.Q.; Walling, L.L. Identification of residues critical for activity of the wound-induced leucine aminopeptidase (LAP-A) of tomato (2002), Eur. J. Biochem., 269, 1630-1640.
[Hattori 2000] Hattori, A.; Kitatani, K.; Matsumoto, H.; Miyazawa, S.; Rogi, T.; Tsuruoka, N.; Mizutani, S.; Natori, Y.; Tsujimoto, M. Characterization of recombinant human adipocyte-derived leucine aminopeptidase expressed in chinese hamster ovary cells (2000), J. Biochem., 128, 755-762.
[Morty 2002] Morty, R.E.; Morehead, J. Cloning and characterization of a leucyl aminopeptidase from three pathogenic Leishmania species (2002), J. Biol. Chem., 29, 26057-26065.
[Arima 2000] Arima, K.; Uchikoba, T.; Shimada, M.; Yonezawa, H.; Kaneda, M. Purification and some properties of an aminopeptidase from the seeds of Cannabis sativa (2000), Biosci. Biotechnol. Biochem., 64, 1055-1057.
[Straeter 2004a] Straeter, N.; Lipscomb, W.N. Leucine aminopeptidase (2004), Handbook of Metalloproteins (Messerschmidt, A. ; Huber R. Wieghardt, K. ; Poulos, T. , eds. ) Wiley, 3, 199-207.
[Walling 2004] Walling, L.L. Leucyl aminopeptidase (plant) (2004), Handbook of Proteolytic Enzymes (2nd Edition), 1, 901-905.
[Kvale 2007] Kvale, A.; Mangor-Jensen, A.; Moren, M.; Espe, M.; Hamre, K. Development and characterisation of some intestinal enzymes in Atlantic cod (Gadus morhua L.) and Atlantic halibut (Hippoglossus hippoglossus L.) larvae (2007), Aquaculture, 264, 457-468.
[Albrecht 2006] Albrecht, S.; Defoin, A.; Salomon, E.; Tarnus, C.; Wetterholm, A.; Haeggstroem, J.Z. Synthesis and structure activity relationships of novel non-peptidic metallo-aminopeptidase inhibitors (2006), Bioorg. Med. Chem., 14, 7241-7257.
[Bozic 2008] Bozic, N.; Ivanovic, J.; Nenadovic, V.; Bergstroem, J.; Larsson, T.; Vujcic, Z. Purification and properties of major midgut leucyl aminopeptidase of Morimus funereus (Coleoptera, Cerambycidae) larvae (2008), Comp. Biochem. Physiol. B, 149, 454-462.
[Hatta 2006] Hatta, T.; Kazama, K.; Miyoshi, T.; Umemiya, R.; Liao, M.; Inoue, N.; Xuan, X.; Tsuji, N.; Fujisaki, K. Identification and characterisation of a leucine aminopeptidase from the hard tick Haemaphysalis longicornis (2006), Int. J. Parasitol., 36, 1123-1132.
[Stack 2007] Stack, C.M.; Lowther, J.; Cunningham, E.; Donnelly, S.; Gardiner, D.L.; Trenholme, K.R.; Skinner-Adams, T.S.; Teuscher, F.; Grembecka, J.; Mucha, A.; Kafarski, P.; Lua, L.; Bell, A.; Dalton, J.P. Characterization of the Plasmodium falciparum M17 leucyl aminopeptidase. A protease involved in amino acid regulation with potential for antimalarial drug development (2007), J. Biol. Chem., 282, 2069-2080.
[Chi 2008] Chi, M.C.; Ong, P.L.; Hsu, W.H.; Chen, Y.H.; Huang, H.B.; Lin, L.L. Role of the invariant Asn345 and Asn435 residues in a leucine aminopeptidase from Bacillus kaustophilus as evaluated by site-directed mutagenesis (2008), Int. J. Biol. Macromol., 43, 481-487.
[Wu 2008] Wu, G.P.; Cao, M.J.; Chen, Y.; Liu, B.X.; Su, W.J. Leucine aminopeptidase from red sea bream (Pagrus major) skeletal muscle: purification, characterization, cellular location, and tissue distribution (2008), J. Agric. Food Chem., 56, 9653-9660.
[Huang 2009] Huang, H.; Tanaka, H.; Hammock, B.D.; Morisseau, C. Novel and highly sensitive fluorescent assay for leucine aminopeptidases (2009), Anal. Biochem., 391, 11-16.
[Maric 2009] Maric, S.; Donnelly, S.M.; Robinson, M.W.; Skinner-Adams, T.; Trenholme, K.R.; Gardiner, D.L.; Dalton, J.P.; Stack, C.M.; Lowther, J. The M17 leucine aminopeptidase of the malaria parasite Plasmodium falciparum: importance of active site metal ions in the binding of substrates and inhibitors (2009), Biochemistry, 48, 5435-5439.
[Vujcic 2010] Vujcic, Z.; Loncar, N.; Dojnov, B.; Milovanovic, A.; Vujcic, M.; Bozic, N. Characterisation of leucyl aminopeptidase from Solanum tuberosum tuber (2010), Food Chem., 121, 418-423.
[Laslo 2009] Laslo, A.C.; Ganea, E.; Obinger, C. Refolding of hexameric porcine leucine aminopeptidase using a cationic detergent and dextrin-10 as artificial chaperones (2009), J. Biotechnol., 140, 162-168.
[Jia 2010] Jia, H.; Nishikawa, Y.; Luo, Y.; Yamagishi, J.; Sugimoto, C.; Xuan, X. Characterization of a leucine aminopeptidase from Toxoplasma gondii (2010), Mol. Biochem. Parasitol., 170, 1-6.
[Jia 2009] Jia, H.; Terkawi, M.A.; Aboge, G.O.; Goo, Y.K.; Luo, Y.; Li, Y.; Yamagishi, J.; Nishikawa, Y.; Igarashi, I.; Sugimoto, C.; Fujisaki, K.; Xuan, X. Characterization of a leucine aminopeptidase of Babesia gibsoni (2009), Parasitology, 136, 945-952.
[Yoon 2011] Yoon, H.Y.; Shim, S.H.; Baek, L.J.; Hong, J.I. Small-molecule probe using dual signals to monitor leucine aminopeptidase activity (2011), Bioorg. Med. Chem. Lett., 21, 2403-2405.
[Cadavid-Restrepo 2011] Cadavid-Restrepo, G.; Gastardelo, T.; Faudry, E.; De Almeida, H.; Bastos, I.; Negreiros, R.; Lima, M.; Assump?ß?£o, T.; Almeida, K.; Ragno, M.; Ebel, C.; Ribeiro, B.; Felix, C.; Santana, J. The major leucyl aminopeptidase of Trypanosoma cruzi (LAPTc) assembles into a homohexamer and belongs to the M17 family of metallopeptidases (2011), BMC Biochem., 12, 46.
[Matsushita-Morita 2011] Matsushita-Morita, M.; Tada, S.; Suzuki, S.; Hattori, R.; Marui, J.; Furukawa, I.; Yamagata, Y.; Amano, H.; Ishida, H.; Takeuchi, M.; Kashiwagi, Y.; Kusumoto, K. Overexpression and characterization of an extracellular leucine aminopeptidase from Aspergillus oryzae (2011), Curr. Microbiol., 62, 557-564.
[Kang 2011] Kang, J.; Ju, H.; Sohn, W.; Na, B. Molecular cloning and characterization of a M17 leucine aminopeptidase of Cryptosporidium parvum (2011), Parasitology, 138, 682-690.
[Chen 2011] Chen, S.; Cao, M.; Su, W.; Wu, G. Purification and characterization of a novel leucine aminopeptidase from the earthworm Eisenia foetida (2011), Process Biochem., 46, 1641-1648.
[Slutskaya 2012] Slutskaya, E.S.; Bezsudnova, E.Y.; Mardanov, A.V.; Gumerov, V.M.; Rakitina, T.V.; Popov, V.O.; Lipkin, V.M. Characterization of a novel M42 aminopeptidase from crenarchaeon Desulfurococcus kamchatkensis (2012), Dokl. Biochem. Biophys., 442, 30-32.
[Carroll 2013] Carroll, R.K.; Veillard, F.; Gagne, D.T.; Lindenmuth, J.M.; Poreba, M.; Drag, M.; Potempa, J.; Shaw, L.N. The Staphylococcus aureus leucine aminopeptidase is localized to the bacterial cytosol and demonstrates a broad substrate range that extends beyond leucine (2013), Biol. Chem., 394, 791-803.
[Papakyriakou 2015] Papakyriakou, A.; Zervoudi, E.; Tsoukalidou, S.; Mauvais, F.X.; Sfyroera, G.; Mastellos, D.C.; van Endert, P.; Theodorakis, E.A.; Vourloumis, D.; Stratikos, E. 3,4-diaminobenzoic acid derivatives as inhibitors of the oxytocinase subfamily of m1 aminopeptidases with immune-regulating properties (2015), J. Med. Chem., 58, 1524-1543.
[Kang 2012] Kang, J.; Ju, H.; Ju, J.; Sohn, W.; Kim, T.; Bahk, Y.; Hong, S.; Na, B. Comparative biochemical and functional properties of two leucine aminopeptidases of Clonorchis sinensis (2012), Mol. Biochem. Parasitol., 182, 17-26.
[Deng 2012] Deng, C.; Sun, J.; Li, X.; Wang, L.; Hu, X.; Wang, X.; Chen, W.; Lv, X.; Liang, C.; Li, W.; Huang, Y.; Li, R.; Wu, Z.; Yu, X.; Xu, J. Molecular identification and characterization of leucine aminopeptidase 2, an excretory-secretory product of Clonorchis sinensis (2012), Mol. Biol. Rep., 39, 9817-9826.
[Ratnayake 2003] Ratnayake, S.; Selvarkumar, P.; Hayashi, K. A putative proline iminopeptidase of Thermotoga maritima is a leucine aminopeptidase with lysine-p-nitroanilide hydrolyzing activity (2003), Enzyme Microb. Technol., 32, 414-421 .
[Park 2014] Park, H.; Shim, J.S.; Kim, B.S.; Jung, H.J.; Huh, T.L.; Kwon, H.J. Purpurin inhibits adipocyte-derived leucine aminopeptidase and angiogenesis in a zebrafish model (2014), Biochem. Biophys. Res. Commun., 450, 561-567 .
[Rout 2016] Rout, S.; Mahapatra, R.K. In silico screening of novel inhibitors of M17 leucine amino peptidase (LAP) of Plasmodium vivax as therapeutic candidate (2016), Biomed. Pharmacother., 82, 192-201 .
[Zhang 2018a] Zhang, H.; Wang, H.; Liu, R.; Wang, L.; Song, L. Cloning and characterization of a leucine aminopeptidase from Pseudoalteromonas telluritireducens DSM 16098, a strain isolated from hydrothermal vents fluid (2018), Deep-Sea Res. Part I: Oceanogr. Res. Pap., 138, 114-121 .
[Xi 2015] Xi, H.; Tian, Y.; Zhou, N.; Zhou, Z.; Shen, W. Characterization of an N-glycosylated Bacillus subtilis leucine aminopeptidase expressed in Pichia pastoris (2015), J. Basic Microbiol., 55, 236-246 .
[Lee 2015] Lee, Y.R.; Na, B.K.; Moon, E.K.; Song, S.M.; Joo, S.Y.; Kong, H.H.; Goo, Y.K.; Chung, D.I.; Hong, Y. Essential role for an M17 leucine aminopeptidase in encystation of Acanthamoeba castellanii (2015), PLoS ONE, 10, e0129884 .
[Valencia 2014] Valencia, J.W.; de Sa, M.F.; Jimenez, A.V. Activity of leucine aminopeptidase of Telchin licus licus an important insect pest of sugarcane (2014), Protein Pept. Lett., 21, 535-541 .
[Shevchenko 2016] Shevchenko, K.; Dulov, S.; Andreeva, L.; Nagaev, I.; Shevchenko, V.; Radilov, A.; Myasoedov, N. Stability of His-Phe-Arg-Trp-Pro-Gly-Pro to leucine aminopeptidase, carboxypeptidase Y, and rat nasal mucus, blood, and plasma (2016), Russ. J. Bioorg. Chem., 42, 153-161 .